SynGO synapse annotation of Cblb
GO-CAM causal activity model. Organism: Mus musculus.
Rationale: Figure 1b: confocal imaging of immunofluorescence labeling for Cbl-b and PSD-95 (DLG4) in cultured spinal cord dorsal horn neurons showed partial co-localization. Imaging resolution was too low to pinpoint precise synaptic localization. Figure 2: Cbl-b specifically interacts with NMDAR subunit GluN2B (GRIN2B) in co-immunoprecipitations from spinal cord dorsal horn of adult mice and HEK293T cells. Figure 3: Cbl-b enhanced the ubiquitination and reduced the surface expression of GluN2B in spinal neuron cultures and HEK293T cells. Figure 4: Cbl-b promotes the developmental decline of synaptic GluN2B receptors.. Experimental description: M&M: "The primary neurons were cultured as described previously (26). Briefly, the mouse pups (P1) were decapitated, and the dorsal quadrants of spinal cords were dissected into ice-cold Hanks' balanced salt solution (HBSS) supplemented with 10 mM Hepes." antibody: rabbit anti-Cbl-b antibody (Proteintech, Rosemont, IL, USA)

Annotated activities:
1. activity of Cblb [cell-based assay, confocal microscopy, immunodetection assay: PMID 32606037]
   part of: regulation of postsynaptic neurotransmitter receptor internalization (occurs in glutamatergic synapse (part of spinal cord)) [PMID 32606037]

Gene products: Cblb